# Amylocaine
KEGG drug group DG01247

Members
  D07454  Amylocaine (BAN)
  D07572  Amylocaine hydrochloride
